One subsystem of ic_1306, a genome-scale metabolic model of Escherichia coli CFT073: 9 reactions and 14 genes.

- Allantoin + H2O → Allantoate + H+ in the cytosol. Allantoinase (EC 3.5.2.5), encoded by C_RS02890.
- H+ + Nicotinamide adenine dinucleotide - reduced + 2 Nitric oxide → H2O + Nitrous oxide + Nicotinamide adenine dinucleotide in the cytosol. NADH:flavorubredoxin oxidoreductase (EC 1.7.1.14), encoded by norV and C_RS15535.
- Menaquinol 8 [cytosol] + Nitrate [periplasm] → H2O [periplasm] + Menaquinone 8 [cytosol] + Nitrite [periplasm]. Nitrate reductase (Menaquinol-8) (periplasm) (EC 1.7.99.4), encoded by (napB and C_RS13025) and C_RS13005.
- 2 H+ [periplasm] + 3 Menaquinol 8 [cytosol] + Nitrite [periplasm] → 2 H2O [periplasm] + 3 Menaquinone 8 [cytosol] + Ammonium [periplasm]. Nitrite Reductase (Menaquinole-8, periplasm), encoded by C_RS23965 and C_RS23970 and C_RS23975 and C_RS23980.
- 2 H+ [periplasm] + Nitrite [periplasm] + 3 Ubiquinol-8 [cytosol] → 2 H2O [periplasm] + Ammonium [periplasm] + 3 Ubiquinone-8 [cytosol]. Nitrite Reductase (Ubiquinole-8, periplasm), encoded by C_RS23965 and C_RS23970 and C_RS23975 and C_RS23980.
- Nitrate [periplasm] + Ubiquinol-8 [cytosol] → H2O [periplasm] + Nitrite [periplasm] + Ubiquinone-8 [cytosol]. Nitrate reductase (Ubiquinol-8), encoded by (napB and C_RS13025) and C_RS13005 and C_RS13020 and C_RS13015.
- Nicotinamide adenine dinucleotide - reduced + 2 Nitric oxide + 2 O2 → H+ + Nicotinamide adenine dinucleotide + 2 Nitrate in the cytosol. Nitric oxide dioxygenase (EC 1.14.12.17), encoded by C_RS14585.
- Nicotinamide adenine dinucleotide phosphate - reduced + 2 Nitric oxide + 2 O2 → H+ + Nicotinamide adenine dinucleotide phosphate + 2 Nitrate in the cytosol. Nitric oxide dioxygenase (EC 1.14.12.17), encoded by C_RS14585.
- H2O + 2 H+ + (-)-Ureidoglycolate → CO2 + Glyoxylate + 2 Ammonium in the cytosol. Ureidoglycolate hydrolase (EC 3.5.3.19, 3.5.1.116), encoded by C_RS02860.

Subsystem: Nitrogen Metabolism